ric (ZFIN:ZDB-GENE-070117-2316)
Organism: Danio rerio
Type: Gene Ontology causal activity model

Annotated activities:
- ZDB-GENE-070117-2316 acts causally upstream of or within developmental pigmentation [mutant phenotype: PMID 9007256]